Regulon: L21_leader regulon
Species: Staphylococcus capitis SK14
Database: RegPrecise 3
Biological process: Ribosome biogenesis
Regulator family: RF00559
Regulog: L21_leader - Staphylococcaceae
Regulator type: RNA regulatory element
Size: 3 genes in 1 operons
Method: comparative genomics reconstruction; positions are relative to the first gene's start codon

Regulated operons:
Operon rplU-ysxB-rpmA
  Element: CATACAACCGCTCAA... at -138 (score 31.9)
  rplU (STACA0001_2373): LSU ribosomal protein L21p
  ysxB (STACA0001_2374): FIG139598: Potential ribosomal protein
  rpmA (STACA0001_2375): LSU ribosomal protein L27p
